Candidate Homo sapiens genes, from OCR of the figure and alias matching: COQ2, PDSS1, PDSS2, COQ4, COQ3, COQ5, COQ7, COQ8A, COQ9, COQ10A, COQ10B, COQ6, COQ8B

Caption: The mammalian CoQ10 biosynthetic pathway with genes harbouring known pathogenic mutations associated with primary CoQ10 deficiency shown in red
Paper: Primary Coenzyme Q10 Deficiency: An Update. David Mantle, et al. Antioxidants (Basel). 2023 Aug;12(8). PMC10451954, F1
Pathway figure: Primary Coenzyme Q10 Deficiency: An Update
